EC 2.7.1.58: 2-dehydro-3-deoxygalactonokinase

Reaction catalysed:
- 2-dehydro-3-deoxy-D-galactonate + ATP = 2-dehydro-3-deoxy-6-phospho-D-galactonate + ADP + H(+)
Other names: 2-keto-3-deoxy-galactonokinase; 2-oxo-3-deoxygalactonate kinase
Class: Transferases (EC 2.-.-.-) > Transferring phosphorus-containing groups (EC 2.7.-.-) > Phosphotransferases with an alcohol group as acceptor (EC 2.7.1.-)
Rhea reactions: 2-dehydro-3-deoxy-D-galactonate + ATP = 2-dehydro-3-deoxy-6-phospho-D-galactonate + ADP + H(+) (RHEA:16525)
Pathways recorded on its proteins:
- Carbohydrate acid metabolism; D-galactonate degradation; D-glyceraldehyde 3-phosphate and pyruvate from D-galactonate (2)

Swiss-Prot proteins (3 in 3 organisms):
- Escherichia coli (strain K12): dgoK (P31459)
- Haloferax volcanii (strain ATCC 29605 / DSM 3757 / JCM 8879 / NBRC 14742 / NCIMB 2012 / VKM B-1768 / DS2) (Halobacterium volcanii): kdgK2 (D4GR05)
- Rhizobium meliloti (strain 1021) (Ensifer meliloti) (Sinorhizobium meliloti): dgoK1 (Q92RN7)
